L-threonine degradation V

Source: MetaCyc pathway diagram

Processes:
1. thr => ammonium + 2-oxobutanoate
   catalysed by: serine dehydratase-like; TdcB (needs or is activated by AMP, PLP) (inhibited by 2-oxobutanoate, D-threonine, a 2-oxo acid, pyruvate, glyoxylate, D-serine); L-serine dehydratase/L-threonine deaminase; IlvA (needs or is activated by val, PLP) (inhibited by cys, D-cysteine, ile, isoleucine tetrazole, leu)
2. 2-oxobutanoate + NAD+ + coenzyme A => NADH + CO2 + propanoyl-CoA
   catalysed by: branched-chain α-keto acid dehydrogenase complex (dihydrolipoyl dehydrogenase monomer, branched-chain α-keto acid dehydrogenase complex E2 component subunit, branched-chain α-keto acid dehydrogenase E1 component α subunit, branched-chain α-keto acid dehydrogenase E1 component β subunit)

Identifier: PWY66-428
